# Cobalamin regulon

Organism: Mesorhizobium sp. BNC1
Source: RegPrecise 3
Regulator type: RNA regulatory element
Size: 6 genes in 3 operons
Method: comparative genomics reconstruction; positions are relative to the first gene's start codon

Regulated operons:
- Meso_2701. Element: GCAAATCTGCACACG... at -348 (score 132.9). Genes: Meso_2701: 5-methyltetrahydropteroyltriglutamate--homocysteine methyltransferase (EC 2.1.1.14).
- btuB1-btuF1-btuC1-btuD1. Element: GTCTCGGCCGTGCCT... at -318 (score 116). Genes: btuB1 (Meso_2063): Outer membrane cobalamin receptor protein; btuF1 (Meso_2064): Vitamin B12 ABC transporter, B12-binding component BtuF; btuC1 (Meso_2065): Vitamin B12 ABC transporter, permease component BtuC; btuD1 (Meso_2066): Vitamin B12 ABC transporter, ATPase component BtuD.
- nrdA. Element: ACTAAATATAGCCCA... at -308 (score 134.1). Genes: nrdA (Meso_2703): Ribonucleotide reductase of class Ia (aerobic), alpha subunit (EC 1.17.4.1).

Biological process: Cobalamin biosynthesis
Effector: Adenosylcobalamin
Regulator family: RF00174
Regulog: Cobalamin - Rhizobiales
